A KEGG ortholog group

Diseases:
  Mitochondrial complex III deficiency (H02086)

Functional classification:
  KEGG Orthology (KO) > Brite Hierarchies > Protein families: genetic information processing > Mitochondrial biogenesis
  Mitochondrial biogenesis > Mitochondrial quality control factors > Mitochondrial respiratory chain complex assembly factors > Complex-III assembly factors

The ortholog described above: tetratricopeptide repeat protein 19, mitochondrial
KEGG ortholog K18169
Symbol: TTC19

Genes in model organisms:
  Homo sapiens (human): TTC19
  Mus musculus (house mouse): Ttc19
  Drosophila melanogaster (fruit fly): Ttc19
  Caenorhabditis elegans (nematode): ddl-3
  Rattus norvegicus (rat): Ttc19
  Danio rerio (zebrafish): ttc19

References:
  Ghezzi D et al. Mutations in TTC19 cause mitochondrial complex III deficiency and neurological impairment in humans and flies. Nat Genet 43:259-63 (2011) doi:10.1038/ng.761
